RBM17: pathway-derived functional interactions
Reactome functional interaction network. Organism: Homo sapiens.

- RBM17 acts on [catalysis, same complex, shared input] ACIN1, AQR, BCAS2, BUD13, BUD31, C9ORF78, CACTIN, CASC3, CCDC12, CDC5L, CRNKL1, CTNNBL1, CWC15, CWC22, CWC25, CWC27, CWF19L2, DDX41, DHX16, DHX35, DHX38, DHX8, EIF4A3, FAM32A, FAM50A, GCFC2, GPATCH1, GPKOW, HSPA8, ISY1, LENG1, MAGOH, MAGOHB, MFAP1, NKAP, NSRP1, PLRG1, PNN, PPIE, PPIG, PPIL1, PPIL2, PPIL3, PPIL4, PPWD1, PRCC, PRKRIP1, PRPF18, PRPF19, PRPF38A, RBM22, RBM8A, RBMX2, RNF113A, RNPS1, SAP18, SDE2, SLU7, SNIP1, SNW1, STEEP1, SYF2, TFIP11, UBL5, UPF3B, WBP4, WDR70, XAB2, YJU2, ZMAT2, ZNF830.
- RBM17 acts on and is acted on by [catalysis, same complex, shared input] DHX15, PQBP1, WBP11.
- RBM17 is acted on by [catalysis, same complex, shared input] DDX5, DHX9, FUS, GTF2F1, GTF2F2, HNRNPA1, HNRNPA2B1, HNRNPA3, HNRNPC, HNRNPD, HNRNPF, HNRNPH1, HNRNPH2, HNRNPK, HNRNPL, HNRNPM, HNRNPR, HNRNPU, HTATSF1, NCBP1, NCBP2, PCBP1, PCBP2, POLR2A, POLR2B, POLR2C, POLR2D, POLR2E, POLR2F, POLR2G, POLR2H, POLR2I, POLR2J, POLR2K, POLR2L, PRPF40A, PTBP1, RBM10, RBM25, RBM39, RBMX, SNRNP70, SNRPA, SNRPB, SNRPC, SNRPD1, SNRPD2, SNRPD3, SNRPE, SNRPF, SNRPG, SRRM2, SRRT, SRSF1, SRSF10, SRSF11, SRSF12, SRSF2, SRSF3, SRSF4, SRSF5, SRSF6, SRSF7, SRSF8, SRSF9, SUGP1, TRA2B, U2AF1, U2AF1L4, U2AF2, YBX1.
- RBM17 is acted on by [catalysis, shared input] LUC7L3, RBM7, SF1.
- RBM17 is functionally linked, without direction, to [same complex, shared input] ALYREF, CCAR1, CDC40, DDX23, DDX39B, DNAJC8, EFTUD2, IK, LSM2, LSM3, LSM4, LSM5, LSM6, LSM7, LSM8, MTREX, PPIH, PPP1R8, PRP4K, PRPF3, PRPF31, PRPF4, PRPF6, PRPF8, RBM42, RBM5, SART1, SMU1, SNRNP200, SNRNP27, SNRNP40, SNU13, SRRM1, TCERG1, TXNL4A, USP39.
- RBM17 is functionally linked, without direction, to [same complex] CD2BP2, CHERP, CLP1, CPSF1, CPSF2, CPSF3, CPSF4, CPSF6, CPSF7, CSTF1, CSTF2, CSTF2T, CSTF3, DDX42, DDX46, ELAVL1, ELAVL2, FIP1L1, HNRNPA0, HNRNPUL1, NUDT21, PABPN1, PAPOLA, PCF11, PHF5A, PUF60, SF3A1, SF3A2, SF3A3, SF3B1, SF3B2, SF3B3, SF3B4, SF3B5, SF3B6, SMNDC1, SNRPA1, SNRPB2, SNRPN, SYMPK, U2SURP, WDR33.